MNXR155063: reaction in the MetaNetX namespace

Reaction: Adenosyl-cobyrinate a,c-diamide (MNXM1092506) + triphosphate (MNXM332) = Cob(I)yrinate a,c-diamide (MNXM1092631) + ATP (MNXM3)
Not balanced or not checked.
Compounds:
- Adenosyl-cobyrinate a,c-diamide (MNXM1092506; biggM:acbda)
- triphosphate (MNXM332; chebi:18036), O10P3, charge -5, SMILES O=P([O-])([O-])OP(=O)([O-])OP(=O)([O-])[O-]
- Cob(I)yrinate a,c-diamide (MNXM1092631; biggM:c1yda)
- ATP (MNXM3; chebi:30616), C10H12N5O13P3, charge -4, SMILES NC1=NC=NC2=C1N=CN2[C@@H]1O[C@H](COP(=O)([O-])OP(=O)([O-])OP(=O)([O-])[O-])[C@@H](O)[C@H]1O

The same reaction in each source database:
- BiGG CBIATE: Inorganic triphosphate + Adenosyl-cobyrinate a,c-diamide = ATP C10H12N5O13P3 + H+ + Cob(I)yrinate a,c-diamide
